Pathway: putrescine biosynthesis via L-ornithine pathway
Organism: Bos taurus (Bovine)

Class: Amine and polyamine biosynthesis

Sub-pathway: putrescine from L-ornithine
Step 1 of 1: Ornithine decarboxylase, gene ODC1, UniProt P27117, EC 4.1.1.17
  L-ornithine + H(+) = putrescine + CO2 [RHEA:22964]
  Cofactors: pyridoxal 5'-phosphate
  Regulation: Inhibited by antizymes (AZs) OAZ1, OAZ2 and OAZ3 in response to polyamine levels. AZs inhibit the assembly of the functional homodimer by binding to ODC monomers. Additionally, OAZ1 targets ODC monomers for ubiquitin-independent proteolytic destruction by the 26S proteasome.
